Curated chemical-gene interactions, Comparative Toxicogenomics Database
Organism: Mus musculus

Interactions in context:
- IDH2 protein mutant form results in increased abundance of the compound (PMID 27469509)
- Triazines inhibits the reaction [IDH2 protein mutant form results in increased abundance of the compound] (PMID 27469509)

Effects on cell and tissue processes:
- [bisphenol F affects carnitine metabolic process] which results in increased abundance of the compound, in Liver (PMID 38685157)

Compound: 3-dehydrocarnitine (MeSH C103930)
